# Signal transduction protein CBL-C (gene CBLC, UniProt Q9ULV8, HMDBP07560, locus 19q13.2); also called RING finger protein 57, SH3-binding protein CBL-3, SH3-binding protein CBL-C

Organism: Homo sapiens
EC: 2.3.2.27
Location: Nucleus (Potential)
General function: Involved in signal transducer activity
Specific function: Regulator of EGFR mediated signal transduction
Domains: zf-C3HC4 (PF00097), Cbl_N (PF02262), Cbl_N2 (PF02761), Cbl_N3 (PF02762)

## Associated metabolites
Calcium; Adenosine monophosphate; Pyrophosphate; Adenosine triphosphate; Phosphate

## Gene Ontology
Component: organelle; nucleus; intracellular membrane-bounded organelle; membrane-bounded organelle
Function: cation binding; molecular transducer activity; ion binding; metal ion binding; binding; transition metal ion binding; zinc ion binding; protein binding; calcium ion binding; signal transducer activity
Process: cell surface receptor linked signaling pathway; signaling pathway; signaling

## References
PMID 15489334, PMID 15302935, PMID 10571044, PMID 10362357